Organism: Lactiplantibacillus plantarum (strain ATCC BAA-793 / NCIMB 8826 / WCFS1) (Lactobacillus plantarum)

Sub-pathway: menaquinol from 1,4-dihydroxy-2-naphthoate
Step 2 of 2: Demethylmenaquinone methyltransferase, gene menG (lp_3431), UniProt Q88SI6, EC 2.1.1.163
  a 2-demethylmenaquinol + S-adenosyl-L-methionine = a menaquinol + S-adenosyl-L-homocysteine + H(+) [RHEA:42640]
  Evidence for the pathway: by sequence model

Pathway: menaquinone biosynthesis (quinol/quinone metabolism) in Lactiplantibacillus plantarum (strain ATCC BAA-793 / NCIMB 8826 / WCFS1) (Lactobacillus plantarum).
